MNXR191122: Isocitrate:NADP+ oxidoreductase (decarboxylating)

Reaction: 2-oxoglutarate + CO2 + NADPH = D-threo-isocitrate + NADP(+)
Mass and charge balanced.
Compounds:
- 2-oxoglutarate (MNXM1368744; chebi:16810), C5H4O5, charge -2, SMILES O=C([O-])CCC(=O)C(=O)[O-]
- CO2 (MNXM13; chebi:16526), CO2, charge 0, SMILES O=C=O
- NADPH (MNXM738702; chebi:57783), C21H26N7O17P3, charge -4, SMILES NC(=O)C1=CN([C@@H]2O[C@H](COP(=O)([O-])OP(=O)([O-])OC[C@H]3O[C@@H](N4C=NC5=C4N=CN=C5N)[C@H](OP(=O)([O-])[O-])[C@@H]3O)[C@@H](O)[C@H]2O)C=CC1
- D-threo-isocitrate (MNXM162; chebi:15562), C6H5O7, charge -3, SMILES O=C([O-])C[C@H](C(=O)[O-])[C@@H](O)C(=O)[O-]
- NADP(+) (MNXM5; chebi:58349), C21H25N7O17P3, charge -3, SMILES NC(=O)C1=CC=C[N+]([C@@H]2O[C@H](COP(=O)([O-])OP(=O)([O-])OC[C@H]3O[C@@H](N4C=NC5=C4N=CN=C5N)[C@H](OP(=O)([O-])[O-])[C@@H]3O)[C@@H](O)[C@H]2O)=C1
EC numbers: 1.1.1.42 (isocitrate dehydrogenase (NADP(+)))

The same reaction in each source database:
- MetaCyc ISOCITDEH-RXN: D-threo-isocitrate + NADP+ <=> 2-oxoglutarate + CO2 + NADPH
- Rhea 19629: D-threo-isocitrate + NADP(+) = 2-oxoglutarate + CO2 + NADPH
- SABIO-RK 15247: NADP+ + D-threo-Isocitrate = H+ + NADPH + CO2 + 2-Oxoglutarate
- ModelSEED rxn15022 (Isocitrate:NADP+ oxidoreductase (decarboxylating); IDH (ambiguous); IDP; IDP1; IDP2; IDP3; NADP isocitric dehydrogenase; NADP+-ICDH; NADP+-IDH; NADP+-linked isocitrate dehydrogenase; NADP-dependent isocitrate dehydrogenase; NADP-dependent isocitric dehydrogenase; NADP-linked isocitrate dehydrogenase; NADP-specific isocitrate dehydrogenase; R00267; R_Isocitrate_NADP_oxidoreductase__decarboxylating_; dual-cofactor-specific isocitrate dehydrogenase; isocitrate (NADP) dehydrogenase; isocitrate (nicotinamide adenine dinucleotide phosphate) dehydrogenase; isocitrate dehydrogenase (NADP+); isocitrate dehydrogenase (NADP-dependent); isocitrate:NADP+ oxidoreductase (decarboxylating); oxalosuccinate decarboxylase; oxalsuccinic decarboxylase; triphosphopyridine nucleotide-linked isocitrate dehydrogenase-oxalosuccinate carboxylase): NADP + D-threo-Isocitric acid = NADPH + CO2 + 2-Oxoglutarate
- ModelSEED rxn19942 (IDP1; IDH (ambiguous); IDP; IDP2; IDP3; ISOCITDEH-RXN.m; Isocitrate:NADP+ oxidoreductase (decarboxylating); NADP isocitric dehydrogenase; NADP+-ICDH; NADP+-IDH; NADP+-linked isocitrate dehydrogenase; NADP-dependent isocitrate dehydrogenase; NADP-dependent isocitric dehydrogenase; NADP-linked isocitrate dehydrogenase; NADP-specific isocitrate dehydrogenase; R_Isocitrate_NADP_oxidoreductase__decarboxylating_; dual-cofactor-specific isocitrate dehydrogenase; isocitrate (NADP) dehydrogenase; isocitrate (nicotinamide adenine dinucleotide phosphate) dehydrogenase; isocitrate dehydrogenase (NADP+); isocitrate dehydrogenase (NADP-dependent); isocitrate:NADP+ oxidoreductase (decarboxylating); oxalosuccinate decarboxylase; oxalsuccinic decarboxylase; triphosphopyridine nucleotide-linked isocitrate dehydrogenase-oxalosuccinate carboxylase): NADP + D-threo-Isocitric acid = NADPH + CO2 + 2-Oxoglutarate
- ModelSEED rxn19943 (IDP1; IDH (ambiguous); IDP; IDP2; IDP3; ISOCITDEH-RXN.x; Isocitrate:NADP+ oxidoreductase (decarboxylating); NADP isocitric dehydrogenase; NADP+-ICDH; NADP+-IDH; NADP+-linked isocitrate dehydrogenase; NADP-dependent isocitrate dehydrogenase; NADP-dependent isocitric dehydrogenase; NADP-linked isocitrate dehydrogenase; NADP-specific isocitrate dehydrogenase; R_Isocitrate_NADP_oxidoreductase__decarboxylating_; dual-cofactor-specific isocitrate dehydrogenase; isocitrate (NADP) dehydrogenase; isocitrate (nicotinamide adenine dinucleotide phosphate) dehydrogenase; isocitrate dehydrogenase (NADP+); isocitrate dehydrogenase (NADP-dependent); isocitrate:NADP+ oxidoreductase (decarboxylating); oxalosuccinate decarboxylase; oxalsuccinic decarboxylase; triphosphopyridine nucleotide-linked isocitrate dehydrogenase-oxalosuccinate carboxylase): NADP + D-threo-Isocitric acid = NADPH + CO2 + 2-Oxoglutarate
- ModelSEED rxn31392 (R_Isocitrate_NADP__oxidoreductase__decarboxylating_; IDH (ambiguous); IDP; IDP1; IDP2; IDP3; Isocitrate:NADP+ oxidoreductase (decarboxylating); NADP isocitric dehydrogenase; NADP+-ICDH; NADP+-IDH; NADP+-linked isocitrate dehydrogenase; NADP-dependent isocitrate dehydrogenase; NADP-dependent isocitric dehydrogenase; NADP-linked isocitrate dehydrogenase; NADP-specific isocitrate dehydrogenase; R_Isocitrate_NADP_oxidoreductase__decarboxylating_; R_R00267_p; dual-cofactor-specific isocitrate dehydrogenase; isocitrate (NADP) dehydrogenase; isocitrate (nicotinamide adenine dinucleotide phosphate) dehydrogenase; isocitrate dehydrogenase (NADP+); isocitrate dehydrogenase (NADP-dependent); isocitrate:NADP+ oxidoreductase (decarboxylating); oxalosuccinate decarboxylase; oxalsuccinic decarboxylase; triphosphopyridine nucleotide-linked isocitrate dehydrogenase-oxalosuccinate carboxylase): NADP + D-threo-Isocitric acid = NADPH + CO2 + 2-Oxoglutarate
